Caption: Schematic of metabolic pathway being mapped by significantly differential metabolites. The black line indicates direct reactions between each other, and the dotted line represents more than one reaction between them. The red circle means significantly increased level (p < 0.05), while the green circle means the obviously decreased level (p < 0.05)
Paper: Cell metabolomics to study the function mechanism of Cyperus rotundus L. on triple-negative breast cancer cells. Shuangshuang Ma, et al. BMC Complement Med Ther. 2020;20:262. PMC7449030, F5
Pathway figure: Metabolic pathway being mapped by significantly differential metabolites
